MNXR109459: p-methylbenzaldehyde:NADP+ oxidoreductase

Reaction: 2 H(+) + 4-methylbenzoate + NADPH = 4-methylbenzaldehyde + NADP(+) + H2O
Mass and charge balanced.
EC numbers: 1.2.1.28 (benzaldehyde dehydrogenase (NAD(+))); 1.2.1.7 (benzaldehyde dehydrogenase (NADP(+)))

The same reaction in each source database:
- KEGG R05289 (p-methylbenzaldehyde:NADP+ oxidoreductase): p-Tolualdehyde + NADP+ + H2O <=> Toluate + NADPH + H+
- ModelSEED rxn03601 (p-Methylbenzaldehyde:NADP+ oxidoreductase; R05289): H2O + NADP + p-Tolualdehyde = NADPH + 2 H+ + Toluate
